Organism: Xanthomonas citri pv. citri (strain 306)

Sub-pathway: L-kynurenine from L-tryptophan
Step 1 of 2: Tryptophan 2,3-dioxygenase, gene kynA (XAC0448), UniProt Q8PQ80, EC 1.13.11.11
  L-tryptophan + O2 = N-formyl-L-kynurenine [RHEA:24536]
  Cofactors: heme
  Function: Heme-dependent dioxygenase that catalyzes the oxidative cleavage of the L-tryptophan (L-Trp) pyrrole ring and converts L-tryptophan to N-formyl-L-kynurenine. Catalyzes the oxidative cleavage of the indole moiety.
  Evidence for the pathway: by sequence model

Pathway: L-tryptophan degradation via kynurenine pathway (amino-acid degradation) in Xanthomonas citri pv. citri (strain 306).
